References for The Van Gogh-like Protein (VANGL) Family (TC 9.B.369)
============================================================

Almeida, S.M., S. Ivantsiv, R. Niibori, W.H. Dunham, B.A. Green, L. Zhao, A.C. Gingras, and S.P. Cordes. (2023). An interaction between OTULIN and SCRIB uncovers roles for linear ubiquitination in planar cell polarity. Dis Model Mech 16:.
Strutt, H., P.F. Langton, N. Pearson, K.J. McMillan, D. Strutt, and P.J. Cullen. (2019). Retromer Controls Planar Polarity Protein Levels and Asymmetric Localization at Intercellular Junctions. Curr. Biol. 29: 484-491.e6.